MNXR113971: tRNA (N(6)-L-threonylcarbamoyladenosine(37)-C(2))-methylthiotransferase

Reaction: 5'-deoxyadenosine (MNXM1103313) + 2-Thio-N6-L-threonylcarbamoyladenine in tRNA (MNXM147741) + L-methionine (MNXM738804) = S-adenosyl-L-methionine (MNXM1363767) + N6-L-Threonylcarbamoyladenine in tRNA (MNXM147520) + Sulfur donor (MNXM4111)
Not balanced or not checked.
Compounds:
- 5'-deoxyadenosine (MNXM1103313; chebi:17319), C10H13N5O3, charge 0, SMILES C[C@H]1O[C@@H](N2C=NC3=C2N=CN=C3N)[C@H](O)[C@@H]1O
- 2-Thio-N6-L-threonylcarbamoyladenine in tRNA (MNXM147741; keggC:C20754), C25H37N6O23P3S*2, charge 0, SMILES [*][C@@H]1O[C@H](COP(=O)(O)O[C@H]2[C@@H](O)[C@H](N3C=NC4=C(NC(=O)N[C@H](C(=O)O)[C@@H](C)O)N=C(S)N=C43)O[C@@H]2COP(=O)(O)O[C@H]2[C@@H](O)[C@H]([*])O[C@@H]2COP(=O)(O)O)[C@@H](O)[C@H]1O
- L-methionine (MNXM738804; chebi:57844), C5H11NO2S, charge 0, SMILES CSCC[C@H]([NH3+])C(=O)[O-]
- S-adenosyl-L-methionine (MNXM1363767; chebi:59789), C15H23N6O5S, charge 1, SMILES C[S+](CC[C@H]([NH3+])C(=O)[O-])C[C@H]1O[C@@H](N2C=NC3=C2N=CN=C3N)[C@H](O)[C@@H]1O
- N6-L-Threonylcarbamoyladenine in tRNA (MNXM147520; keggC:C20751), C25H37N6O23P3*2, charge 0, SMILES [*][C@@H]1O[C@H](COP(=O)(O)O[C@H]2[C@@H](O)[C@H](N3C=NC4=C(NC(=O)N[C@H](C(=O)O)[C@@H](C)O)N=CN=C43)O[C@@H]2COP(=O)(O)O[C@H]2[C@@H](O)[C@H]([*])O[C@@H]2COP(=O)(O)O)[C@@H](O)[C@H]1O
- Sulfur donor (MNXM4111; chebi:80867)
EC numbers: 2.8.4.5 (tRNA (N(6)-L-threonylcarbamoyladenosine(37)-C(2))-methylthiotransferase)

The same reaction in each source database:
- KEGG R10650: N6-L-Threonylcarbamoyladenine in tRNA + Sulfur donor + S-Adenosyl-L-methionine <=> 2-Thio-N6-L-threonylcarbamoyladenine in tRNA + L-Methionine + 5'-Deoxyadenosine
